One subsystem of iIS312, a genome-scale metabolic model of Trypanosoma cruzi Dm28c: 2 reactions and 2 genes.

1. Aspartate transaminase, EC 2.6.1.1
   2-Oxoglutarate + L-Aspartate ⇌ L-Glutamate + Oxaloacetate  (cytosol)
   Genes: TCDM_00869 or TCDM_03633
   Rhea 21824, 21827; KEGG R00355; MetaNetX MNXR96079

2. Aspartate transaminase, EC 2.6.1.1
   2-Oxoglutarate + L-Aspartate ⇌ L-Glutamate + Oxaloacetate  (mitochondria)
   Genes: TCDM_00869 or TCDM_03633
   Rhea 21824, 21827; KEGG R00355; MetaNetX MNXR96079

Subsystem: Alanine and Aspartate Metabolism